# CFL1
Type: protein
Organism: Homo sapiens
Identifier: P23528
Protein name: Cofilin-1

Curated causal relations that act on it:
- PTEN (Phosphatidylinositol 3,4,5-trisphosphate 3-phosphatase and dual-specificity protein phosphatase PTEN) up-regulates the activity of CFL1 by dephosphorylation.
  Evidence (PMID 22317922; Homo sapiens): Unexpectedly, cofilin-1 activation by PGE 2 was mediated by the protein phosphatase activity of PTEN (phosphatase and tensin homolog deleted on chromosome 10), with which it directly associated. Unexpectedly, cofilin-1 dephosphorylation and activation in our model was mediated by the protein phosphatase activity of PTEN.
- SSH1 (Protein phosphatase Slingshot homolog 1) up-regulates the activity of CFL1 by dephosphorylation at Ser3 (sGVAVSDG).
  Evidence (PMID 14531860; Homo sapiens): Differential activities, subcellular distribution and tissue expression patterns of three members of Slingshot family phosphatases that dephosphorylate cofilin. Cofilin, a key regulator of actin filament dynamics, is inactivated by phosphorylation at Ser-3 by LIM-kinases and is reactivated by dephosphorylation by a family of protein phosphatases, termed Slingshot (SSH).
- SSH2 (Protein phosphatase Slingshot homolog 2) up-regulates the activity of CFL1 by dephosphorylation at Ser3 (sGVAVSDG).
  Evidence (PMID 14531860; Homo sapiens): Differential activities, subcellular distribution and tissue expression patterns of three members of Slingshot family phosphatases that dephosphorylate cofilin. Cofilin, a key regulator of actin filament dynamics, is inactivated by phosphorylation at Ser-3 by LIM-kinases and is reactivated by dephosphorylation by a family of protein phosphatases, termed Slingshot (SSH).
- SSH3 (Protein phosphatase Slingshot homolog 3) up-regulates the activity of CFL1 by dephosphorylation at Ser3 (sGVAVSDG).
  Evidence (PMID 14531860; Homo sapiens): Differential activities, subcellular distribution and tissue expression patterns of three members of Slingshot family phosphatases that dephosphorylate cofilin. Cofilin, a key regulator of actin filament dynamics, is inactivated by phosphorylation at Ser-3 by LIM-kinases and is reactivated by dephosphorylation by a family of protein phosphatases, termed Slingshot (SSH).
- ROBO2 (Roundabout homolog 2) increases the expression of CFL1 by post transcriptional regulation.
  Evidence (PMID 16226035; in vitro): Slit2 causes the miRNA miR-182 to release cofilin1 mRNA, potentiating cofilin1 local translation and resulting in growth cone collapse. The use of morpholinos or RNAi to knockdown robo2 and robo3 in X. laevis RGCs, would be useful to further confirm that Robo2 and Robo3 are the receptors involved in Slit2-dependent cofilin1 translation.
- ROBO3 (Roundabout homolog 3) increases the expression of CFL1 by post transcriptional regulation.
  Evidence (PMID 16226035; in vitro): Slit2 causes the miRNA miR-182 to release cofilin1 mRNA, potentiating cofilin1 local translation and resulting in growth cone collapse. The use of morpholinos or RNAi to knockdown robo2 and robo3 in X. laevis RGCs, would be useful to further confirm that Robo2 and Robo3 are the receptors involved in Slit2-dependent cofilin1 translation.
- PDXP (Chronophin) down-regulates the activity of CFL1 by dephosphorylation at Ser3 (sGVAVSDG).
  Evidence (PMID 15580268; in vitro): Chronophin, a novel HAD-type serine protein phosphatase, regulates cofilin-dependent actin dynamics Cofilin is a key regulator of actin cytoskeletal dynamics whose activity is controlled by phosphorylation of a single serine residue. We report the biochemical isolation of chronophin (CIN), a unique cofilin-activating phosphatase of the haloacid dehalogenase (HAD) superfamily.
- AURKA (Aurora kinase A) down-regulates the activity of CFL1 by phosphorylation.
  Evidence (PMID 27003257; Homo sapiens): However, this study identified that CFL-1 also acts as a direct substrate of Aur-A, which phosphorylates CFL-1 at multiple sites, including S3, S8, and T25, resulting in its inactivation. In early cell mitotic phases, LIMK1 and Aur-A phosphorylate and inactivate CFL-1, while at the later stages, SSH-1 inactivates LIMK1 and dephosphorylates and activates CFL-1 [33] .
- ILK (Scaffold protein ILK) down-regulates CFL1 by phosphorylation at Ser3 (sGVAVSDG).
  Evidence (PMID 18252715; Homo sapiens): Actin (de)polymerization is regulated by cofilin, the ser(3) phosphorylation (ps(3)cofilin) of which inhibits its actin-severing activity. To determine how ilk regulates ps(3)cofilin, we examined the effects of ilk on ps(3)cofilin using normal rie1 cells.
- LIMK1 (LIM domain kinase 1) down-regulates CFL1 by phosphorylation at Ser3 (sGVAVSDG).
  Evidence (PMID 18079118; Homo sapiens): Our results suggest that limk1-mediated cofilin phosphorylation is required for accurate spindle orientation by stabilizing cortical actin networks during mitosis
- LIMK2 (LIM domain kinase 2) down-regulates the activity of CFL1 by phosphorylation at Ser3 (sGVAVSDG).
  Evidence (PMID 11171090; Homo sapiens, HeLa cell): We report here that limk1 and limk2 phosphorylate both cofilin and actin-depolymerizing factor (adf) specifically at ser-3 and exhibit partially distinct substrate specificity when tested using site-directed cofilin mutants as substrates
- PRKCA (Protein kinase C alpha type) down-regulates CFL1 by phosphorylation at Ser23 (NDMKVRKsSTPEEVK), Ser24 (DMKVRKSsTPEEVKK).
  Evidence (PMID 22855535; Homo sapiens, leukemia cell): Pkc_ phosphorylates cofilin at ser-23 and/or ser-24 during degranulationthese results indicate that a novel pkc_-mediated phosphorylation event regulates cofilin by inhibiting its ability to depolymerize f-actin and bind to 14-3-3_, thereby promoting f-actin polymerization
- PRKD1 (Serine/threonine-protein kinase D1) down-regulates the activity of CFL1 by phosphorylation at Ser3 (sGVAVSDG).
  Evidence (PMID 19329994): PKD1 regulates cofilin S3-phosphorylation Both, oxidative stress as well as RhoA activation enhanced cofilin phosphorylation at S3, implicating an increased inhibition due to PKD1-mediated signalling events
- SRC (Proto-oncogene tyrosine-protein kinase Src) down-regulates CFL1 by phosphorylation at Tyr68 (GQTVDDPyATFVKML).
  Evidence (PMID 19802004; Homo sapiens): Tyrosine phosphorylation of cofilin at y68 by v-src leads to its degradation through ubiquitin-proteasome pathway
- TESK1 (Dual specificity testis-specific protein kinase 1) down-regulates the activity of CFL1 by phosphorylation at Ser3 (sGVAVSDG).
  Evidence (PMID 11418599; Homo sapiens, testis): Like TESK1, TESK2 phosphorylated cofilin specifically at Ser-3 and induced formation of actin stress fibers and focal adhesionsExpression of cofilin or S3A-cofilin into HeLa cells induced marked decreases in rhodamine-phalloidin staining due to the actin binding and -depolymerizing activity of cofilin
  Evidence (PMID 11294912; Homo sapiens, HeLa cell): These results suggest that TESK1 functions downstream of integrins and plays a key role in integrin-mediated actin reorganization, presumably through phosphorylating and inactivating cofilin. We propose that tesk1 and lim-kinases commonly phosphorylate cofilin but are regulated in different ways and play distinct roles in actin reorganization in living cells.
- TESK2 (Dual specificity testis-specific protein kinase 2) down-regulates the activity of CFL1 by phosphorylation at Ser3 (sGVAVSDG).
  Evidence (PMID 11418599; Homo sapiens, HeLa cell): Like tesk1, tesk2 phosphorylated cofilin specifically at ser-3 and induced formation of actin stress fibers and focal adhesions.